Curated chemical-gene interactions, Comparative Toxicogenomics Database
Organism: Mus musculus

The compound results in increased activity of protein:
- Casp3, Casp9 (PMID 20805790)

The compound results in decreased activity of protein:
- Fasn (PMID 21213365)
- Lpl (PMID 12388125)

The compound results in increased phosphorylation of protein:
- Eif2a (PMID 17283163)

Interactions in context:
- the compound promotes the reaction [EIF2AK3 protein results in increased phosphorylation of EIF2A protein] (PMID 17283163)
- EIF2AK3 gene mutant form results in increased susceptibility to the compound (PMID 17283163)
- the compound inhibits the reaction [FASN protein results in increased chemical synthesis of Palmitic Acid] (PMID 21213365)
- [the compound results in decreased activity of FASN protein] which affects the abundance of Fatty Acids, Nonesterified (PMID 21213365)
- the compound inhibits the reaction [Dietary Fats results in increased expression of IL6 protein] (PMID 32735172)
- the compound inhibits the reaction [Dietary Fats results in increased expression of LEP protein] (PMID 21332399)
- [the compound results in decreased activity of LPL protein] which affects the uptake of Triglycerides (PMID 12388125)
- the compound inhibits the reaction [1-Methyl-3-isobutylxanthine results in increased phosphorylation of and results in increased activity of PRKAA1 protein] (PMID 18390901)
- the compound inhibits the reaction [Isoproterenol results in increased phosphorylation of and results in increased activity of PRKAA1 protein] (PMID 18390901)
- the compound inhibits the reaction [Dietary Fats results in increased expression of TLR4 protein] (PMID 32735172)
- the compound inhibits the reaction [Dietary Fats results in increased expression of TNF protein] (PMID 32735172)

Effects on cell and tissue processes:
- [the compound results in decreased activity of FASN protein] which results in increased apoptotic process, in Cell Line, Tumor (PMID 18770866, 19381703)
- [the compound results in decreased activity of FASN protein] which results in increased autophagy, in Cell Line, Tumor (PMID 19381703)
- [the compound results in decreased activity of FASN protein] which results in decreased cell population proliferation, in Cell Line, Tumor (PMID 18770866)
- the compound affects the reaction [BDNF protein affects chemical synaptic transmission, postsynaptic], in CA1 Region, Hippocampal (PMID 30334291)
- the compound inhibits the reaction [[Dietary Fats affects intestinal epithelial structure maintenance] which results in increased export of fluorescein isothiocyanate dextran], in Plasma (PMID 32735172)
- the compound inhibits the reaction [[Dietary Fats affects lipopolysaccharide metabolic process] which results in increased abundance of Lipopolysaccharides], in Plasma (PMID 32735172)
- the compound inhibits the reaction [Dietary Fats results in increased positive regulation of cell size], in Adipocytes (PMID 32735172)

Compound: Orlistat (MeSH D000077403)
